Possible Homo sapiens genes, matched automatically to the figure's text: FLT3, AKT1, AKT2, AKT3, CAT, CRAT, GLYAT, SOD1, SOD2, SOD3, STAT5A, STAT5B

Caption: Polyphenols exert their anti-oxidative effect by increasing catalase and superoxide dismutase enzyme and also suppressing the NADPH oxidase pathway, both of which reduce ROS. CAT: catalase, SOD: superoxide dismutase, NOX: NADPH oxidase, ROS: reactive oxygen species, FLT3: FMS-like tyrosine kinase 3, PI3K: phosphoinositide 3-kinase, AKT: AK strain transforming
Paper: The Potential Role of Dietary Polyphenols in the Prevention and Treatment of Acute Leukemia. Fatemeh Fakhar, et al. Nutrients. 2024 Dec;16(23). PMC11643542, F1
Pathway figure: Polyphenols exert their anti-oxidative effect by increasing catalase and superoxide dismutase enzyme and also suppressing the NADPH oxidase pathway, both of which reduce ROS
